Type: protein
Organism: Homo sapiens

Curated causal relations that act on it:
- FRAT1 (Proto-oncogene FRAT1) up-regulates the activity of [this protein] by binding.
  Evidence (PMID 10481074): In contrast to the GS‐1 peptide, glycogen synthase and the eIF2B peptide, the GSK3‐catalysed phosphorylation of Tau was completely inhibited by FRATtide This prevents GSK3 from phosphorylating and inhibiting glycogen synthase [2, 3] and protein synthesis initiation factor eIF2B
- CSNK2A1 (Casein kinase II subunit alpha) up-regulates the activity of [this protein] by phosphorylation at Ser717 (LKEAEEEsSEDD), Ser718 (KEAEEESsEDD).
  Evidence (PMID 11500362; Homo sapiens, HEK-293 cell): Two conserved sites (Ser712/713) are phosphorylated by casein kinase 2. They lie at the extreme C-terminus and are required for the interaction of eIF2Bepsilon with its substrate, eIF2, in vivo and for eIF2B activity in vitro.
- CSNK2A2 (Casein kinase II subunit alpha') up-regulates the activity of [this protein] by phosphorylation at Ser718 (KEAEEESsEDD), Ser717 (LKEAEEEsSEDD).
  Evidence (PMID 11500362; Homo sapiens): Two conserved sites (Ser712/713) are phosphorylated by casein kinase 2. They lie at the extreme C-terminus and are required for the interaction of eIF2Bepsilon with its substrate, eIF2, in vivo and for eIF2B activity in vitro.
- GSK3B (Glycogen synthase kinase-3 beta) down-regulates [this protein] by binding.
  Evidence (PMID 21798082; Homo sapiens): Akt also promotes protein synthesis by phosphorylating and inactivating gsk3b, thus releasing the gsk3b-dependent inhibition of the eukariotic translation initiation factor 2b (eif2b).
- GSK3A (Glycogen synthase kinase-3 alpha) down-regulates the activity of [this protein] by phosphorylation at Ser540 (MDSEEPDsRGGSPQM).
  Evidence (PMID 11500362; Homo sapiens, HEK-293 cell): We identify multiple phosphorylation sites in the largest, catalytic, subunit (epsilon) of mammalian eIF2B. Glycogen synthase kinase 3 (GSK3) is responsible for phosphorylating Ser535. This regulatory phosphorylation event requires both the fourth site (Ser539) and a distal region, which acts to recruit GSK3 to eIF2Bepsilon in vivo. eIF2Bϵ from mammals or insects is a substrate for glycogen synthase kinase 3 (GSK3), and this inhibits the activity of eIF2B
- GSK3B (Glycogen synthase kinase-3 beta) down-regulates the activity of [this protein] by phosphorylation at Ser535 (ESEQSMDsEEPDSRG), Ser540 (MDSEEPDsRGGSPQM).
  Evidence (PMID 12133000; in vitro): The largest (epsilon) subunit of eIF2B is a substrate for glycogen synthase kinase (GSK)-3 in vitro, and phosphorylation by GSK3 inhibits the activity of eIF2B. The site of phosphorylation has previously been identified as Ser(535).
  Evidence (PMID 11500362; Homo sapiens, HEK-293 cell): We identify multiple phosphorylation sites in the largest, catalytic, subunit (epsilon) of mammalian eIF2B. Glycogen synthase kinase 3 (GSK3) is responsible for phosphorylating Ser535. This regulatory phosphorylation event requires both the fourth site (Ser539) and a distal region, which acts to recruit GSK3 to eIF2Bepsilon in vivo. eIF2Bϵ from mammals or insects is a substrate for glycogen synthase kinase 3 (GSK3), and this inhibits the activity of eIF2B
- GSK3B (Glycogen synthase kinase-3 beta) down-regulates [this protein] by phosphorylation at Ser540 (MDSEEPDsRGGSPQM).
  Evidence (PMID 18701453; Homo sapiens): Gsk3_ phosphorylates eif2b_ at ser-539 (ser-535 in the rat sequence) and inactivates it
- CSNK1A1 (Casein kinase I isoform alpha) acts, with unknown effect, on [this protein] by phosphorylation at Ser469 (DGEFSDDsGADQEKD), Ser466 (DEDDGEFsDDSGADQ).
  Evidence (PMID 11500362; Homo sapiens, HEK-293 cell): The fifth site, which lies outside the catalytic domain of eIF2Bepsilon, can be phosphorylated by casein kinase 1. All five sites are phosphorylated in the eIF2B complex in vivo.   A phosphopeptide corresponding to this region was identified in Asp‐N digests of eIF2Bϵ phosphorylated in vitro by CK1, suggesting that Ser461 or Ser464 may be phosphorylated by this kinase in vivo.

Regulated entity: EIF2B5
Identifier: Q13144
Protein name: Translation initiation factor eIF2B subunit epsilon